Organism: Geobacillus kaustophilus (strain HTA426)

Member: D-alanine--D-alanine ligase, gene ddl (GK0223), UniProt Q5L3H2, EC 6.3.2.4
  2 D-alanine + ATP = D-alanyl-D-alanine + ADP + phosphate + H(+) [RHEA:11224]
  Cofactors: Mg(2+), Mn(2+)
  Location: Cytoplasm
  Function: Cell wall formation.
  Evidence for the pathway: by sequence model
Member: Phospho-N-acetylmuramoyl-pentapeptide-transferase, gene mraY (GK1117), UniProt Q5L0X8, EC 2.7.8.13
  UDP-N-acetyl-alpha-D-muramoyl-L-alanyl-gamma-D-glutamyl-meso-2,6-diaminopimeloyl-D-alanyl-D-alanine + di-trans,octa-cis-undecaprenyl phosphate = di-trans,octa-cis-undecaprenyl diphospho-N-acetyl-alpha-D-muramoyl-L-alanyl-D-glutamyl-meso-2,6-diaminopimeloyl-D-alanyl-D-alanine + UMP [RHEA:28386]
  Cofactors: Mg(2+)
  Location: Cell membrane; Multi-pass membrane protein
  Evidence for the pathway: by sequence model
Member: UDP-N-acetylglucosamine 1-carboxyvinyltransferase 1, gene murA1 (GK3341), UniProt Q5KUL0, EC 2.5.1.7
  phosphoenolpyruvate + UDP-N-acetyl-alpha-D-glucosamine = UDP-N-acetyl-3-O-(1-carboxyvinyl)-alpha-D-glucosamine + phosphate [RHEA:18681]
  Location: Cytoplasm
  Evidence for the pathway: by sequence model
Member: UDP-N-acetylglucosamine 1-carboxyvinyltransferase 2, gene murA2 (GK3384), UniProt Q5KUG7, EC 2.5.1.7
  phosphoenolpyruvate + UDP-N-acetyl-alpha-D-glucosamine = UDP-N-acetyl-3-O-(1-carboxyvinyl)-alpha-D-glucosamine + phosphate [RHEA:18681]
  Location: Cytoplasm
  Function: Cell wall formation. Adds enolpyruvyl to UDP-N-acetylglucosamine.
  Evidence for the pathway: by sequence model
Member: UDP-N-acetylenolpyruvoylglucosamine reductase, gene murB (GK0918), UniProt Q5L1H7, EC 1.3.1.98
  UDP-N-acetyl-alpha-D-muramate + NADP(+) = UDP-N-acetyl-3-O-(1-carboxyvinyl)-alpha-D-glucosamine + NADPH + H(+) [RHEA:12248]
  Cofactors: FAD
  Location: Cytoplasm
  Evidence for the pathway: by sequence model
Member: UDP-N-acetylmuramate--L-alanine ligase, gene murC (GK2815), UniProt Q5KW36, EC 6.3.2.8
  UDP-N-acetyl-alpha-D-muramate + L-alanine + ATP = UDP-N-acetyl-alpha-D-muramoyl-L-alanine + ADP + phosphate + H(+) [RHEA:23372]
  Location: Cytoplasm
  Function: Cell wall formation.
  Evidence for the pathway: by sequence model
Member: UDP-N-acetylmuramoylalanine--D-glutamate ligase, gene murD (GK1118), UniProt Q5L0X7, EC 6.3.2.9
  UDP-N-acetyl-alpha-D-muramoyl-L-alanine + D-glutamate + ATP = UDP-N-acetyl-alpha-D-muramoyl-L-alanyl-D-glutamate + ADP + phosphate + H(+) [RHEA:16429]
  Location: Cytoplasm
  Function: Cell wall formation. Catalyzes the addition of glutamate to the nucleotide precursor UDP-N-acetylmuramoyl-L-alanine (UMA).
  Evidence for the pathway: by sequence model
Member: UDP-N-acetylmuramoyl-L-alanyl-D-glutamate--2,6-diaminopimelate ligase, gene murE (GK1115), UniProt Q5L0Y0, EC 6.3.2.13
  UDP-N-acetyl-alpha-D-muramoyl-L-alanyl-D-glutamate + meso-2,6-diaminopimelate + ATP = UDP-N-acetyl-alpha-D-muramoyl-L-alanyl-gamma-D-glutamyl-meso-2,6-diaminopimelate + ADP + phosphate + H(+) [RHEA:23676]
  Cofactors: Mg(2+)
  Location: Cytoplasm
  Function: Catalyzes the addition of meso-diaminopimelic acid to the nucleotide precursor UDP-N-acetylmuramoyl-L-alanyl-D-glutamate (UMAG) in the biosynthesis of bacterial cell-wall peptidoglycan.
  Evidence for the pathway: by sequence model
Member: UDP-N-acetylglucosamine--N-acetylmuramyl-(pentapeptide) pyrophosphoryl-undecaprenol N-acetylglucosamine transferase, gene murG (GK0219), UniProt Q5L3H6, EC 2.4.1.227
  di-trans,octa-cis-undecaprenyl diphospho-N-acetyl-alpha-D-muramoyl-L-alanyl-D-glutamyl-meso-2,6-diaminopimeloyl-D-alanyl-D-alanine + UDP-N-acetyl-alpha-D-glucosamine = di-trans,octa-cis-undecaprenyl diphospho-[N-acetyl-alpha-D-glucosaminyl-(1->4)]-N-acetyl-alpha-D-muramoyl-L-alanyl-D-glutamyl-meso-2,6-diaminopimeloyl-D-alanyl-D-alanine + UDP + H(+) [RHEA:31227]
  Location: Cell membrane; Peripheral membrane protein; Cytoplasmic side
  Evidence for the pathway: by sequence model
Member: Glutamate racemase, gene murI (GK2668), UniProt Q5KWI3, EC 5.1.1.3
  L-glutamate = D-glutamate [RHEA:12813]
  Evidence for the pathway: by sequence model

Pathway: peptidoglycan biosynthesis (cell wall biogenesis) in Geobacillus kaustophilus (strain HTA426).
